Curated chemical-gene interactions, Comparative Toxicogenomics Database
Organism: Rattus norvegicus

Interactions in context:
- the compound inhibits the reaction [Ethanol results in increased activity of MMP2 protein] (PMID 20465419)
- the compound inhibits the reaction [[Sunflower Oil analog co-treated with Ethanol] results in decreased activity of MMP2 protein] (PMID 20465419)
- the compound inhibits the reaction [Sunflower Oil analog results in increased activity of MMP2 protein] (PMID 20465419)
- the compound inhibits the reaction [Ethanol results in increased activity of MMP9 protein] (PMID 20465419)
- the compound inhibits the reaction [[Sunflower Oil analog co-treated with Ethanol] results in decreased activity of MMP9 protein] (PMID 20465419)
- the compound inhibits the reaction [Sunflower Oil analog results in increased activity of MMP9 protein] (PMID 20465419)
- the compound inhibits the reaction [Ethanol promotes the reaction [Sunflower Oil analog results in increased expression of TIMP1 protein]] (PMID 20465419)
- the compound inhibits the reaction [Ethanol results in increased expression of TIMP1 protein] (PMID 20465419)
- the compound inhibits the reaction [Sunflower Oil analog promotes the reaction [Ethanol results in increased expression of TIMP1 protein]] (PMID 20465419)
- the compound inhibits the reaction [Sunflower Oil analog results in increased expression of TIMP1 protein] (PMID 20465419)
- the compound inhibits the reaction [Ethanol promotes the reaction [Sunflower Oil analog results in increased expression of TIMP2 protein]] (PMID 20465419)
- the compound inhibits the reaction [Ethanol results in increased expression of TIMP2 protein] (PMID 20465419)
- the compound inhibits the reaction [Sunflower Oil analog promotes the reaction [Ethanol results in increased expression of TIMP2 protein]] (PMID 20465419)
- the compound inhibits the reaction [Sunflower Oil analog results in increased expression of TIMP2 protein] (PMID 20465419)

Effects on cell and tissue processes:
- the compound inhibits the reaction [Ethanol promotes the reaction [Sunflower Oil analog results in increased collagen fibril organization]], in Liver (PMID 20465419)
- the compound inhibits the reaction [Ethanol results in increased collagen fibril organization], in Liver (PMID 20465419)
- the compound inhibits the reaction [Sunflower Oil analog promotes the reaction [Ethanol results in increased collagen fibril organization]], in Liver (PMID 20465419)
- the compound inhibits the reaction [Sunflower Oil analog results in increased collagen fibril organization], in Liver (PMID 20465419)

Compound: BDMC-A (MeSH C580697)
